Thyme oil Drug Metabolism (SMP0130316)

Organism: Homo sapiens
Category: Metabolic

Compounds and other labels in the diagram:
Amino acids; Protein